Curated chemical-gene interactions, Comparative Toxicogenomics Database
Organism: Drosophila melanogaster

The compound results in increased expression of mRNA:
- lncRNA:Hsromega (PMID 9364937)

Compound: acetamide (MeSH C030686)
